EC 3.4.24.B26: myroilysin (BRENDA)
Reaction: broad specificity, elastinolytic activity and collagen-swelling ability
Class: Hydrolases > Acting on peptide bonds (peptidases) > Metalloendopeptidases
Synonyms: M10.064, More

Chen, X.L.; Xie, B.B.; Bian, F.; Zhao, G.Y.; Zhao, H.L.; He, H.L.; Zhou, B.C.; Zhang, Y.Z. Ecological function of myroilysin, a novel bacterial M12 metalloprotease with elastinolytic activity and a synergistic role in collagen hydrolysis, in biodegradation of deep-sea high-molecular-weight organic nitrogen (2009), Appl. Environ. Microbiol., 75, 1838-1844.
Organisms: Myroides profundi, Myroides profundi D25
Protein: B5B0E6 [Myroides profundi, Myroides profundi D25]
Natural substrates and products: Collagen + H2O -> ? (insoluble type I collagen fibre. Although it displays very low activity with collagen, myroilysin has strong collagen-swelling ability and plays a synergistic role with collagenase in collagen hydrolysis) [Myroides profundi, Myroides profundi D25]; Elastin + H2O -> ? (the enzyme shows much higher elastinolytic activity than the bacterial elastinase pseudolysin (EC 3.4.24.26). It has 6.78 U/mg elastinolytic activity in artificial seawater at 4°C, suggesting that it probably can degrade elastin in the deep sea) [Myroides profundi]
Substrates and products: casein + H2O -> ? [Myroides profundi, Myroides profundi D25]; elastinorcein + H2O -> ? [Myroides profundi]; Fibrin + H2O -> ? (hydrolyzes alpha, beta and gamma fibrin. Cleavage sites on fibrinogen and fibrin are different from those of pseudolysin) [Myroides profundi]; Fibrinogen + H2O -> ? (hydrolyzes Aalpha and Bbeta fibrinogen. Cleavage sites on fibrinogen and fibrin are different from those of pseudolysin) [Myroides profundi, Myroides profundi D25]; Gelatin + H2O -> ? [Myroides profundi]; Insulin B-chain + H2O -> ? (the T27-P28 peptide bond is the most susceptible cleavage site, and the highest hydrolytic rate is observed for this bond. The hydrolytic rates for peptide bonds S9-H10, H10-L11, F25-Y26, and Y26-T27 are also comparatively high, and the hydrolytic rates for peptide bonds N3-Q4, H5-L6, L6-C7, Y16-L17, and K29-A30 are comparatively low) [Myroides profundi, Myroides profundi D25]; myroilysin has broad specificity, no activity with: furylacryloyl-Gly-Leu-NH2, furylacryloyl-Gly-Phe-NH2 [Myroides profundi, Myroides profundi D25]; N-succinyl-Ala-Ala-Ala-p-nitroanilide + H2O -> N-succinyl-Ala-Ala-Ala + p-nitroaniline [Myroides profundi]; N-succinyl-Ala-Ala-Pro-Phe-p-nitroanilide + H2O -> N-succinyl-Ala-Ala-Pro-Phe + p-nitroaniline [Myroides profundi]; N-succinyl-Phe-Ala-Ala-Phe-p-nitroanilide + H2O -> N-succinyl-Phe-Ala-Ala-Phe + p-nitroaniline [Myroides profundi]
Metals and ions: Zn (the enzyme has the same conserved residues at the four zinc ligands as astacin (EC 3.4.24.21)) [Myroides profundi]
Inhibitors (-): 1,10-phenanthroline (4 mM, complete inhibition) [Myroides profundi]; Co2+ (inhibits the caseinolytic and elastinolytic activities) [Myroides profundi]; EDTA (moderate inhibitory effect) [Myroides profundi]; EGTA (moderate inhibitory effect) [Myroides profundi]; Fe2+ (inhibits the caseinolytic and elastinolytic activities) [Myroides profundi]; Li+, K+, Mg2+, Ca2+, Sr2+, Ba2+, and Na+ have a little or no effect on activity [Myroides profundi]; Ni2+ (inhibits the caseinolytic and elastinolytic activities) [Myroides profundi]; Sr2+ (inhibits the caseinolytic and elastinolytic activities) [Myroides profundi]; Zn2+ (inhibits the caseinolytic and elastinolytic activities) [Myroides profundi]
KM: Km-value for casein at 50°C is 0.38% [Myroides profundi]
Subunits: monomer (1 * 22936, mass spectrometry) [Myroides profundi]
Molecular weight: 22936 Da (1 * 22936, mass spectrometry) [Myroides profundi]
pH optimum: 9 (at 40°C, substrate: elastinorcein) [Myroides profundi]; 9.5 (at 50°C; substrate: casein) [Myroides profundi]
Temperature optimum: 40-45 °C (pH 9.0, substrate: elastinorcein) [Myroides profundi]; 50 °C (pH 9.0, substrate: casein) [Myroides profundi]
pI: 6.3 (calculated from sequence) [Myroides profundi]
Thermal stability: 40 °C (half-life: 28 min) [Myroides profundi]; 43 °C (apparent melting temperature is 42.6°C) [Myroides profundi]; 45 °C (half-life: 5 min) [Myroides profundi]
Names used: M10.064 (Merops ID) [Myroides profundi]; metalloprotease belonging to subfamily M12A [Myroides profundi]

Yang, J.; Zhao, H.L.; Tang, B.L.; Chen, X.L.; Su, H.N.; Zhang, X.Y.; Song, X.Y.; Zhou, B.C.; Xie, B.B.; Weiss, A.S.; Zhang, Y.Z. Mechanistic insight into the elastin degradation process by the metalloprotease myroilysin from the deep-sea bacterium Myroides profundi D25 (2015), Mar. Drugs, 13, 1481-1496.
Organisms: Myroides profundi, Myroides profundi D25
Protein: B5B0E6 [Myroides profundi, Myroides profundi D25]
Substrates and products: bovine elastin + H2O -> ? (myroilysin preferentially cleaves peptide bonds of bovine elastin with hydrophobic residues at the P1' and/or P1 positions) [Myroides profundi, Myroides profundi D25]
Metals and ions: NaCl (2 mM NaCl increases enzyme binding to the elastin fibres) [Myroides profundi]
Inhibitors (-): Triton X-100 (significantly decreases enzyme binding to elastin) [Myroides profundi]; Tween 20 (significantly decreases enzyme binding to elastin) [Myroides profundi]; Tween 60 (significantly decreases enzyme binding to elastin) [Myroides profundi]; Zn2+ [Myroides profundi]

Xu, D.; Zhou, J.; Lou, X.; He, J.; Ran, T.; Wang, W. Myroilysin is a new bacterial member of the M12A family of metzincin metallopeptidases and is activated by a cysteine switch mechanism (2017), J. Biol. Chem., 292, 5195-5206 .
Organisms: Myroides profundi
Protein: B5B0E6
Metals and ions: Zinc (the catalytic zinc ion of pro-myroilysin, at the bottom of a deep active site, is coordinated by three histidine residues in the conserved motif HEXXHXXGXXH)
Post-translational modification: proteolytic modification (enzyme is synthesized as an inactive precursor)
Crystal structure: crystal structures of pro-myroilysin. The catalytic zinc ion of pro-myroilysin, at the bottom of a deep active site, is coordinated by three histidine residues in the conserved motif HEXXHXXGXXH. The cysteine residue in the propeptide coordinates the catalytic zinc ion and inhibits myroilysin activity. A cap structure tops the active site cleft in the structure of pro-myroilysin
Names used: MPR_2201

Qiao, W.; Lu, L.; Wu, G.; An, X.; Li, D.; Guo, J. DPSCs seeded in acellular nerve grafts processed by myroilysin improve nerve regeneration (2019), J. Biomater. Appl., 33, 819-833 .
Organisms: Myroides profundi
Protein: B5B0E6
Application: medicine (construction of a nerve regeneration acellular nerve graft with homologous dental pulp stem cells: Xenogeneic acellular nerve graft Is processed by Myroilysin to completely remove cells and myelin sheath, while preserving extracellular matrix microstructure of the natural nerve. The acellular nerve graft can support cell attachment and proliferation and does not stimulate a vigorous host rejection response. 1 cm purebred New Zealand White Rabbits sciatic nerve defects are repaired using this nerve graft construction)

Shao, X.; Ran, L.; Liu, C.; Chen, X.; Zhang, X.; Qin, Q.; Zhou, B.; Zhang, Y. Culture condition optimization and pilot scale production of the M12 metalloprotease myroilysin produced by the deep-sea bacterium Myroides profundi D25 (2015), Molecules, 20, 11891-11901 .
Organisms: Myroides profundi, Myroides profundi D25
Protein: B5B0E6 [Myroides profundi, Myroides profundi D25]
Application: synthesis (optimization of the culture conditions for protease production, best conditions are (w/v) 1% corn powder, 4% wheat bran, 2% bean powder, 0.4% Na2HPO4, 0.03% KH2PO4, 0.1% CaCl2, and artificial seawater, with the initial pH of 8.0 and 1% inoculation amount, 15°C culture temperature. Under the optimized conditions, the protease activity reaches 1137 U/ml, i.e., 174% of that before optimization. The protease activity in small scale fermentations reaches 1546.4 U/ml after parameter optimization) [Myroides profundi]